Possible Homo sapiens genes, matched automatically to the figure's text: MAL, PCNA, AN, MOS

Caption: The function of the hub genes in the cell cycle signaling pathway visualized in the Kyoto Encyclopedia of Genes and Genomes (KEGG) map obtained by the Database for Annotation, Visualization and Integrated Discovery (DAVID).
Paper: Expression of the Long Intergenic Non-Protein Coding RNA 665 (LINC00665) Gene and the Cell Cycle in Hepatocellular Carcinoma Using The Cancer Genome Atlas, the Gene Expression Omnibus, and Quantitative Real-Time Polymerase Chain Reaction. Dong-Yue Wen, et al. Med Sci Monit. 2018;24:2786-2808. PMC5956974, F11
Pathway figure: Function of the hub genes in the cell cycle signaling pathway visualized in the Kyoto Encyclopedia of Genes and Genomes (KEGG) map obtained by the Database for Annotation, Visualization and Integrated Discovery (DAVID)
